# caveola
Organism: Homo sapiens
Source: Ramilowski location, location

Members (15):
1. CAV1, CAV2, CAV3, CAVIN1, CAVIN2, EFNA5, FLOT1, FLOT2, HCK, LIPE, NOS3, PACSIN2, PLVAP, SCARB1, SPRED1